TRNA-queuosine biosynthesis in Chlamydia muridarum (strain MoPn / Nigg)

Class: tRNA modification

Member: Queuine tRNA-ribosyltransferase, gene tgt (TC_0465), UniProt Q9PKK0, EC 2.4.2.29
  7-aminomethyl-7-carbaguanine + guanosine(34) in tRNA = 7-aminomethyl-7-carbaguanosine(34) in tRNA + guanine [RHEA:24104]
  Cofactors: Zn(2+)
  Function: Catalyzes the base-exchange of a guanine (G) residue with the queuine precursor 7-aminomethyl-7-deazaguanine (PreQ1) at position 34 (anticodon wobble position) in tRNAs with GU(N) anticodons (tRNA-Asp, -Asn, -His and -Tyr). Catalysis occurs through a double-displacement mechanism. The nucleophile active site attacks the C1' of nucleotide 34 to detach the guanine base from the RNA, forming a covalent enzyme-RNA intermediate. The proton acceptor active site deprotonates the incoming PreQ1, allowing a nucleophilic attack on the C1' of the ribose to form the product. After dissociation, two additional enzymatic reactions on the tRNA convert PreQ1 to queuine (Q), resulting in the hypermodified nucleoside queuosine (7-(((4,5-cis-dihydroxy-2-cyclopenten-1-yl)amino)methyl)-7-deazaguanosine).
  Evidence for the pathway: by sequence model
